Caption: There are two pathways for isoprenoid biosynthesis. Most eubacteria, apicomplexan parasitic protozoa, and plant chloroplasts use the MEP pathway. Most eukaryotic species, including humans and other mammals, use the mevalonate pathway. In eubacteria and parasites using the MEP pathway, Vγ2Vδ2 T cells primarily recognize the metabolite HMBPP that is produced by HMBPP synthase (ispG, gcpE) and converted by LytB (hdr, ispH) to IPP and DMAPP. To engineer Salmonella vaccine bacteria, plasmids containing enzymes of the mevalonate pathway from Streptomyces sp. strain CL190 were transformed into the bacteria. The bacteria were then transformed with the pKD46 temperature-sensitive plasmid containing genes for λ Red recombination proteins. The transformants were cultured at 30°C with fosmidomycin (to block the MEP pathway and switch isoprenoid metabolism to the mevalonate pathway). To target the lytB gene, PCR amplification with primers flanking the lytB gene were used to generate a 1.1 kb linear fragment encoding the chloramphenicol resistance gene flanked by 50 base pairs of 5′ and 3′ sequence adjacent to the lytB gene. L-arabinose was then added to induce the recombination enzymes and the DNA fragment targeting the lytB gene introduced into the bacteria by electroporation. Chloramphenicol was used to select for lytB deletion mutants that were then grown at 37°C to eliminate the pKD46 plasmid. Deleting lytB causes HMBPP to accumulate while the addition of the mevalonate pathway allows the bacteria to survive. CMK, 4-diphosphocytidyl-2-C-methyl-D-erythritol kinase; CMS, 4-diphosphocytidyl-2-C-methyl-D-erythritol synthase; DXR, 1-deoxy-D-xylulose 5-phosphate reductase; DXS, 1-deoxy-D-xylulose 5-phosphate synthase; HDR, HMBPP reductase; HDS, HMBPP synthase; HMG-CoA, 3-hydroxy-3-methylglutaryl-coenzyme A; IDI, isopentenyl diphosphate isomerase; MCS, 2-C-methyl-D-erythritol 2,4-cyclodiphosphate synthase; MK, mevalonate kinase; MDPD, mevalonate diphosphate decarboxylase; PMK, phosphomevalonate kinase.
Paper: Metabolic Engineering of Salmonella Vaccine Bacteria to Boost Human Vγ2Vδ2 T Cell Immunity. Grefachew Workalemahu, et al. J Immunol. ;193(2):708-721. PMC4241231, F1
Pathway figure: Metabolic Engineering of Salmonella Vaccine Bacteria to Boost Human VG2VD2 T Cell Immunity
